Craniofacial Abnormalities
Organism: Homo sapiens
Source: DisGeNet, disease

Members (152):
1. ACTB, ACTG1, ALX1, ALX4, ANKH, ANXA1, APAF1, ATP6AP2, ATRX, B3GAT3, B4GALT7, BMPR1A, BMPR1B, BNC2, CHST14, CNTN4, COL11A1, COL11A2, COL2A1, COLEC11, CSNK1A1, CTNNB1, DCAF7, DLL3, DLX1, DLX2, DLX5, DLX6, DNMT3A, DNMT3B, ECE1, EDN1, EDNRA, EGFR, EP300, ERCC6, ERF, ETS2, EYA1, FADD, FAM83H, FGD1, FGF3, FGF8, FGFR1, FGFR2, FMR1, FOLR1, FOXC2, FOXI1
2. FOXP2, FZD4, GABRB3, GATA2, GNAQ, GP1BB, GPC4, GPC6, GSC, GTF2IRD1, H4C4, HAPLN1, HMX1, HOXA1, HOXA3, HOXB1, HSPG2, IDH2, IRF6, IRX5, ITGB1BP1, JAG2, KANSL1, KIAA0586, KIF3A, LETM1, LMNA, LPAR1, LRP2, LTBP3, MASP1, MBTPS1, MECP2, MMP13, MMP2, MNT, MSX1, MSX2, NDST1, NIPBL, NOTCH1, NRXN1, PAX3, PAX6, PBX4, PDGFRA, PHEX, PITX2, PRKRA, PTCH1
3. PTEN, RAB39B, RAB40AL, RAD23B, RAI1, RAX, RCAN1, RDH10, RUNX2, RYK, SALL3, SALL4, SATB2, SEC61A1, SETBP1, SH3PXD2B, SIM2, SIN3A, SIX1, SKI, SLC26A2, SLC35D1, SMAD2, SMAD3, SMAD4, SOX9, SPRY2, SRP68, STRA6, SURF1, TBCE, TBX1, TBX15, TCF4, TCOF1, TFAP2A, TFAP2B, TGFB2, TGFBR2, THRB, TMCO1, TP63, TRIM37, TRPS1, UBE3A, UFD1, UNC45B, UXS1, VSX1, ZIC3
4. ZIC5, ZMPSTE24